CD52: pathway-derived functional interactions
Reactome functional interaction network. Organism: Homo sapiens.

CD52 is acted on by [catalysis] GPLD1.
CD52 is acted on by [expression control] HOXA9.